3-oxoacyl-[acyl-carrier-protein] reductase (gene CBR4, UniProt Q8N4T8, HMDBP14020); also called 3-ketoacyl-[acyl-carrier-protein] reductase beta subunit, Carbonyl reductase family member 4, Quinone reductase CBR4, Short chain dehydrogenase/reductase family 45C member 1, KAR beta subunit, CBR4

Organism: Homo sapiens
EC: 1.1.1.100, 1.6.5.10
Specific function: Component of the heterotetramer complex KAR (3-ketoacyl-[acyl carrier protein] reductase or 3-ketoacyl-[ACP] reductase) that forms part of the mitochondrial fatty acid synthase (mtFAS). Beta-subunit of the KAR heterotetramer complex, responsible for the 3-ketoacyl-ACP reductase activity of the mtFAS, reduces 3-oxoacyl-[ACP] to (3R)-hydroxyacyl-[ACP] in a NADPH-dependent manner with no chain length preference, thereby participating in mitochondrial fatty acid biosynthesis (PubMed:25203508). The homotetramer has NADPH-dependent quinone reductase activity (in vitro), hence could play a role in protection against cytotoxicity of exogenous quinones (PubMed:19000905). As a heterotetramer, it can also reduce 9,10-phenanthrenequinone, 1,4-benzoquinone and various other o-quinones and p-quinones (in vitro) (PubMed:19000905, PubMed:19571038, PubMed:25203508).

Associated metabolites
9,10-Phenanthrenequinone

Pathways
fatty acid biosynthesis (map00061); Fatty acid metabolism (map01212)

Gene Ontology
Biological process: fatty-acyl-CoA biosynthetic process; fatty acid biosynthetic process; protein homotetramerization; daunorubicin metabolic process; doxorubicin metabolic process; protein heterotetramerization
Cellular component: oxidoreductase complex; mitochondrial matrix
Molecular function: oxidoreductase activity, acting on the CH-OH group of donors, NAD or NADP as acceptor; 3-oxoacyl-[acyl-carrier-protein] reductase (NADH) activity; NADPH dehydrogenase (quinone) activity; NAD(P)H dehydrogenase (quinone) activity; NADPH binding; quinone binding

References
PMID 14702039, PMID 15815621, PMID 15489334, PMID 17974005, PMID 19571038, PMID 22814378, PMID 21269460, PMID 24275569, PMID 19000905, PMID 25203508